Caption: Extracellular Tau Undergoes Unconventional Secretion in Cell Lines and Induces Synaptic Deficits when Derived from Trisomy, Induced Pluripotent Stem Cell (iPSC) Neurons. (A) Work by Katsinelos et al. []: extracellular tau derived from its overexpression in neuroblastoma (SH-SY5Y) and Chinese hamster ovary (CHO) cell lines showed evidence of export via unconventional pathway secretion type 1 (UPS 1). The secretion of extracellular tau is facilitated by sulfated proteoglycans (PGs) at the cell surface, where tau clusters before its release into culture medium. Tau is then taken up by neighboring cells, where it appears to aggregate. Thus, the transcellular spread of tau follows UPS 1 secretion. (B) Work by Hu et al. []: extracellular tau and its fragments were found along with amyloid beta (Aβ) in secretomes of human-derived iPSCs differentiated into neurons with trisomy 21, modeling Alzheimer’s disease (AD). Secretomes injected into the rat brain caused synaptic dysfunction through extracellular tau. Immunodepletion of tau, but not Aβ, blocked secretome-induced synaptic deficits measured by in vivo electrophysiology. Of note, extracellular tau secreted from amyloid precursor protein gene (APP) duplication or PS1 mutation neurons did not induce acute synaptic deficits. Not shown in either panel are characteristics or mechanisms of tau not examined in the two studies, including vesicular tau secretion, mechanisms of tau uptake, aggregation and/or phosphorylation status of tau, or propagation of tau.
Paper: The Way of Tau: Secretion and Synaptic Dysfunction. Dena B. Dubal. Trends Mol Med. 2018 Jul;24(7):595-597. PMC6771005, F1
Pathway figure: Extracellular Tau Undergoes Unconventional Secretion in Cell Lines and Induces Synaptic Deficits when Derived from Trisomy, Induced Pluripotent Stem Cell (iPSC) Neurons
